PPP2R2B
Organism: Homo sapiens
Identifier: Q00005
Protein name: Serine/threonine-protein phosphatase 2A 55 kDa regulatory subunit B beta isoform

Regulation collected from pathway and interaction resources:
1. CAMK2A (Calcium/calmodulin-dependent protein kinase type II subunit alpha) acts on PPP2R2B [PhosphoSite; PMID 22583914]
2. CHEK2 (Serine/threonine-protein kinase Chk2) acts on PPP2R2B [HPRD, PhosphoPoint; PMID 16596250]
3. Signalling regulators without a cited paper, each acts on PPP2R2B: RAF1, TGFBR1 [PhosphoPoint]
4. AR (Androgen receptor) regulates transcription of PPP2R2B [HTRIdb; PMID 20610535]
5. CREB1 (Cyclic AMP-responsive element-binding protein 1) induces transcription of PPP2R2B [ExTRI, NTNU.Curated, TRRUST, DoRothEA confidence D; PMID 20533062]
6. MYC (Myc proto-oncogene protein) represses transcription of PPP2R2B [TFactS; PMID 11085504]
7. SP1 (Transcription factor Sp1) induces transcription of PPP2R2B [ExTRI, TRRUST, DoRothEA confidence D; PMID 20533062]
8. TFAP4 (Transcription factor AP-4) represses transcription of PPP2R2B [ExTRI, TRRUST, DoRothEA confidence D; PMID 20533062]
9. Phosphorylation at Ser20 by CAMK2A [PhosphoSite]
10. Phosphorylation at Ser21 by CAMK2A [PhosphoSite]
11. Phosphorylation at Ser22 by CAMK2A [PhosphoSite]
12. Binding partners, no direction known: PPP2R1A [HINT, IntAct; PMID 17274953, 19156129, 21075311, 26496610, 33961781]

Intercellular roles and location: adhesion, cell adhesion, intracellular, plasma membrane